Organism: Homo sapiens

Regulation collected from pathway and interaction resources:
- AKT1 (RAC-alpha serine/threonine-protein kinase) acts on [this gene product] [HPRD, PhosphoPoint, SPIKE; PMID 11707444, 16189514]
- AKT2 (RAC-beta serine/threonine-protein kinase) acts on [this gene product] [HPRD, InnateDB, PhosphoPoint; PMID 11707444, 15169787]
- Signalling regulators without a cited paper, each activates [this gene product]: CD244 [KEGG]; PTK2B [Wang]
- AR (Androgen receptor) regulates transcription of [this gene product] [HTRIdb; PMID 20610535]
- Binding partners, no direction known: EWSR1 [HPRD, SPIKE; PMID 16189514, 16713569]

Intercellular roles and location: intracellular

Target: MTCP1
Identifier: P56278
Protein name: Protein p13 MTCP-1